Reaction class: C1b-C1b:O2b+*-*+Z:C1c-C1c
KEGG reaction class RC02966 (atom-type changes at the reaction centre, the different atoms and the matched atoms)

[Substrate-product pairs]
  L-Selenocysteinyl-tRNA(Sec) / O-Phosphoseryl-tRNA(Sec)

[Reactions]
  O-Phosphoseryl-tRNA(Sec) + Selenophosphoric acid + H2O <=> L-Selenocysteinyl-tRNA(Sec) + 2 Orthophosphate (R08224)

[Pathways]
  Selenocompound metabolism (rn00450)
  Aminoacyl-tRNA biosynthesis (rn00970)

[Orthologs]
  O-phospho-L-seryl-tRNASec:L-selenocysteinyl-tRNA synthase [EC:2.9.1.2] (K03341)
